MNXR204071: reaction in the MetaNetX namespace

Reaction: 7-hydroxy-3-alpha-iso-pravastatin [side 1] = 7-hydroxy-3-alpha-iso-pravastatin [side 2]
Mass and charge balanced. Transport between compartments.
Compounds:
- 7-hydroxy-3-alpha-iso-pravastatin (MNXM1581269; vmhM:7hpvs), C23H35NaO8, charge 0, SMILES CCC(C)C(=O)OC1C(O)C=CC2=CC(O)C(C)C(CCC(O)CC(O)CC(=O)[O-])C21.[Na+]

The same reaction in each source database:
- VMH 7HPVSitr: 7-hydroxy-3-alpha-iso-pravastatin [endoplasmic reticulum] => 7-hydroxy-3-alpha-iso-pravastatin [cytosol]
- VMH 7HPVStev: 7-hydroxy-3-alpha-iso-pravastatin [cytosol] => 7-hydroxy-3-alpha-iso-pravastatin [extracellular]
